Causal activity model. Organism: Homo sapiens.

1. nuclear import signal receptor activity, enabled by KPNA4 [direct assay: PMID 10100610]
   input: TGM2 [PMID 10100610]
   directly positively regulates (+) step 3 (TGM2 histone serotonyltransferase activity) [curator inference: PMID 10100610]; step 2 (TGM2 histone dopaminyltransferase activity) [curator inference: PMID 10100610]

2. histone dopaminyltransferase activity, enabled by TGM2 [direct assay: PMID 32273471]
   input: H3C1 [PMID 32273471]; dopamine [PMID 32273471]
   occurs in: chromatin [PMID 9575137]

3. histone serotonyltransferase activity, enabled by TGM2 [direct assay: PMID 30867594]
   input: H3C1 [PMID 30867594]; serotonin [PMID 30867594]
   occurs in: chromatin [PMID 9575137]
   directly positively regulates (+) step 4 (H3C1 protein binding) [direct assay: PMID 30867594]

4. protein binding, enabled by H3C1 [direct assay: PMID 30867594]
   input: General transcription factor complex TFIID [PMID 30867594]
   occurs in: chromatin [PMID 14718166]

Gene products: H3C1, KPNA4, TGM2

Model: TGM2 dopaminyltransferase activity towards Histone H3 (Human)